Relations of Homo sapiens ZNF177 in Comparative Toxicogenomics Database, through Pathway Commons
Gene-to-gene relations here were derived automatically, often by joining two papers through a shared chemical. They need not mean that one gene acts on the other.

ZNF177 has its expression controlled by NOG [PMID 27188386].
ZNF177 is affected by 5-aza-2'-deoxycytidine [PMID 16367923]; CGP 52608 [PMID 28238834]; acrylamide [PMID 32763439]; aflatoxin B1 [PMID 30157460]; benzo[a]pyrene [PMID 27901495]; cisplatin [PMID 27392435]; cyclosporin A [PMID 20106945]; dorsomorphin [PMID 27188386]; formaldehyde [PMID 23649840]; genistein [PMID 15256057]; lead(0) [PMID 19921347]; methyl methanesulfonate [PMID 23649840]; nickel atom [PMID 25583101]; phenylmercury acetate [PMID 27188386]; valproic acid [PMID 23179753, 24383497, 24935251, 25979313, 27188386].
ZNF177 is in a complex with RORA.